Bornyl isovalerate
KEGG compound C16920
Also called: Bornyval; Hysterol

## Properties
- Formula: C15H26O2
- Exact mass: 238.1933
- Mol weight: 238.37

## Comment
- Relative configuration (including both enantiomers)

## Cross-references
- CAS: 76-50-6
- PubChem: 96023412
- NIKKAJI: J74.696G
